Advances in clinical applications of microneedle
Advances in clinical applications of microneedle. Kequan Chen, et al. Front Pharmacol. 2025;16(NA). PMC12242436, F8

Schematic diagram of a self-powered triboelectric-responsive MNs system for the treatment of intervertebral disc degeneration (The MNs system integrates a triboelectric nanogenerator (TENG) composed of polytetrafluoroethylene (PTFE) and indium tin oxide (ITO) friction layers, coupled with polypyrrole (PPy)-coated MNs to convert mechanical energy into electrical stimulation. During exercise, the system generates triboelectric signals that trigger the on-demand release of optogenetically engineered extracellular vesicles (EXPLOR-EVs) loaded with TRAM1 protein. These EVs function to restore endoplasmic reticulum (ER) localization of TREX1, inhibit nuclear DNA damage, suppress cGAS-STING pathway activation, and thereby mitigate inflammation-associated IVDD progression) (Zhang W. F. et al., 2024)

Automatic matches of the figure's words to Homo sapiens gene names (unchecked): FLNA, GYPA, GYPB, GYPE, TRAM1, NCOA3, TREX1
